Plant Responses to Herbivory, Wounding, and Infection
Plant Responses to Herbivory, Wounding, and Infection. Salma Mostafa, et al. Int J Mol Sci. 2022 Jul;23(13):7031. PMC9266417, F2

Schematic diagram of the calcium signaling pathway following biotic attack. After an attack, resistance elicitors are released in herbivore oral secretions (OS), precipitated, and bound to receptors, causing a rapid increase in calcium cytosolic ([Ca2+] cyt) content. Calcium channels and ATP-dependent Ca2+ pumps in the cell membrane and cell organelles (e.g., mitochondria, vacuoles, and endoplasmic reticulum) organize Ca2+ ions inside and outside the cell/organelles. Greater increases in Ca2+ ions trigger potassium (K+) channel activation, causing plasma membrane potential (Vm) depolarization. Different calcium receptors (e.g., CBL–CIPK, calcineurin B-like protein- CBL interacting protein kinase, CML42/CML43, calmodulin-like proteins 42/43, and CPK3/CPK13, calcium-dependent protein kinases3/13) increase to activate transcription factors, such as HSFB2A. Finally, transcriptional regulation in the nucleus induces plant herbivore defense (Modified from []).
